Target: TBP
Organism: Homo sapiens
Identifier: P20226
Protein name: TATA-box-binding protein

Regulation collected from pathway and interaction resources:
GTF2A2 (Transcription initiation factor IIA subunit 2) activates TBP [HINT, HPRD, IntAct, SIGNOR, SPIKE, Wang; PMID 12972251, 27007846, 27193682, 29111974, 30442764, 31110295, 33707221, 33795473, 33902107, 33958484, 33961781, 36201575, 36424526, 37148879, 38127763, 38604172, 7724559, 7958900, 8626665, 9603936, 16713569]
TAF1 (Transcription initiation factor TFIID subunit 1) acts on TBP [BioGRID, DIP, HINT, HPRD, IntAct, Lit-BM-17, PhosphoPoint, SPIKE, Wang; PMID 8995708, 9660973, 7680771, 15564746, 17884155, 18391197, 19240132, 30442764, 35271311, 9603525, 9674425, 9858607, 15870300, 17375202, 17967894, 9311784, 16713569]
BTAF1 (TATA-binding protein-associated factor 172) activates TBP [HINT, HPRD, SIGNOR, SPIKE, Wang; PMID 35271311, 9159119, 9488487, 15509807, 16713569]
MSX1 (Homeobox protein MSX-1) inhibits TBP [BioGRID, HINT, HPRD, SIGNOR, SPIKE; PMID 10215616, 8700832, 9111364, 16713569]
ZNF76 (Zinc finger protein 76) inhibits TBP [HINT, HPRD, Lit-BM-17, SIGNOR; PMID 15280358, 16522640, 16337145]
E2F1 (Transcription factor E2F1) inhibits TBP [DIP, HINT, Wang; PMID 8255752, 9400991]
FOXF2 (Forkhead box protein F2) activates TBP [HPRD, SIGNOR, SPIKE; PMID 9722567, 16713569]
RB1 (Retinoblastoma-associated protein) inhibits TBP [HPRD, SPIKE, Wang; PMID 11094070, 16713569]
TAF1L (Transcription initiation factor TFIID subunit 1-like) acts on TBP [BioGRID, HPRD, PhosphoPoint, SPIKE; PMID 12217962, 16713569]
CSNK2B (Casein kinase II subunit beta) activates TBP [SPIKE; PMID 11997511]
HUWE1 (E3 ubiquitin-protein ligase HUWE1) inhibits TBP [SIGNOR; PMID 26393420]
MAF1 (Repressor of RNA polymerase III transcription MAF1 homolog) inhibits TBP [SPIKE; PMID 17499043]
YWHAE (14-3-3 protein epsilon) activates TBP [HPRD, SIGNOR; PMID 10449590]
Signalling regulators without a cited paper, each inhibits TBP: CCNB1, E2F2, E2F3, MYOM2, TFDP1 [Wang]
Signalling regulators without a cited paper, each activates TBP: ERCC2, ERCC3, GTF2H1, GTF2H2, GTF2H3, GTF2H4 [Wang]
TBP (TATA-box-binding protein) induces transcription of TBP [ExTRI, NTNU.Curated; PMID 10866657, 12417716, 14976219, 15169879, 15345743, 15777844, 17074809, 20687914, 7499409, 7666533, 8034602, 8058785, 8414971, 8524864, 8670810, 9013645, 9203586, 9632760]
BTAF1 (TATA-binding protein-associated factor 172) represses transcription of TBP [TRRUST; PMID 14988402, 15509807, 16858867, 20627952]
TAF1 (Transcription initiation factor TFIID subunit 1) induces transcription of TBP [ExTRI, TRRUST; PMID 11316804, 15808844, 16858867, 9699517]
ELK1 (ETS domain-containing protein Elk-1) induces transcription of TBP [DoRothEA-reviews, ExTRI, FANTOM4, NTNU.Curated, DoRothEA confidence A; PMID 17074809, 17499043, 23454483]
AR (Androgen receptor) induces transcription of TBP [HTRIdb, TRRUST, DoRothEA confidence D; PMID 9238003, 20610535]
DR1 (Protein Dr1) represses transcription of TBP [TRRUST, DoRothEA confidence D; PMID 16858867, 8670811]
RELA (Transcription factor p65) induces transcription of TBP [TRRUST, DoRothEA confidence D; PMID 7706261, 9023117]
CDX1 (Homeobox protein CDX-1) induces transcription of TBP [TRRUST, DoRothEA confidence D; PMID 17158164]
CREM (cAMP-responsive element modulator) induces transcription of TBP [TRRUST, DoRothEA confidence D; PMID 10409662]
DRAP1 (Dr1-associated corepressor) induces transcription of TBP [TRRUST, DoRothEA confidence D; PMID 15509807]
FOXP3 (Forkhead box protein P3) regulates transcription of TBP [HTRIdb; PMID 20554955]
GTF2A1 (Transcription initiation factor IIA subunit 1) induces transcription of TBP [TRRUST; PMID 12818428]
HNF4A (Hepatocyte nuclear factor 4-alpha) induces transcription of TBP [PAZAR, TRRUST, DoRothEA confidence A; PMID 19805548]
NFKB1 (Nuclear factor NF-kappa-B p105 subunit) induces transcription of TBP [TRRUST, DoRothEA confidence D; PMID 9023117]
hsa-miR-613 targets the mRNA of TBP [miRTarBase; PMID 32943930]
Small molecules without a cited paper, each acts on TBP: 36462, 444795 [CancerDrugsDB]
Binding partners, no direction known: AHR [BioGRID, HINT, HPRD, SPIKE; PMID 8794892, 15641800, 16713569]; BCL3 [HPRD, SPIKE; PMID 9812988, 16713569]; BRF1 [BioGRID, HINT, HPRD, IntAct, Lit-BM-17, SPIKE; PMID 11809839, 7624363, 10921893, 26496610, 35271311, 16713569, 18391023]; BRF2 [BioGRID, HINT, HPRD, SPIKE; PMID 11564744, 17353931, 26638071, 28743884, 33961781, 37165065, 16713569]; COL26A1 [HPRD, SPIKE; PMID 16713569]; CREG1 [HPRD, SPIKE; PMID 9710587, 16713569]; CREM [HPRD, SPIKE; PMID 10409662, 16713569]; CXXC1 [HPRD, SPIKE; PMID 16713569]; DR1 [HINT, HPRD, SPIKE; PMID 11461703, 18838386, 35271311, 16713569]; DRAP1 [BioGRID, HINT, HPRD, Lit-BM-17, SPIKE; PMID 11461703, 18838386, 35271311, 15574413, 16713569]; EDF1 [BioGRID, HINT, HPRD, SPIKE; PMID 10567391, 10816571, 12040021, 16713569]; ESR1 [BioGRID, HINT, HPRD, SPIKE; PMID 11595744, 9259327, 16713569]; FATE1 [HPRD, SPIKE; PMID 16713569]; FOS [DIP, HINT, HPRD, SPIKE; PMID 7685215, 8065335, 16713569]; GTF2B [BioGRID, DIP, HINT, HPRD, Lit-BM-17, SPIKE, Wang; PMID 10619841, 14963322, 17994014, 7671313, 15207618, 27193682, 31110295, 33707221, 33795473, 33902107, 33958484, 36201575, 36424526, 37148879, 38127763, 38604172, 9054408, 9159119, 8006019, 16713569]; GTF2E1 [HINT, HPRD, SPIKE, Wang; PMID 25492609, 7926747, 9159119, 11113176, 16713569]; GTF2E2 [HINT, HPRD, SPIKE, Wang; PMID 11113176, 9677423, 16713569]; GTF2F2 [HINT, HPRD, SPIKE; PMID 27193682, 31110295, 33707221, 33795473, 33902107, 33958484, 36201575, 36424526, 37148879, 38127763, 38604172, 8577725, 16713569]; HAP1 [HPRD, SPIKE; PMID 16713569]; HMGB1 [BioGRID, HINT, HPRD, SPIKE; PMID 8006019, 9880542, 16713569]; HNRNPK [HPRD, MPPI, SPIKE; PMID 8628302]; HSF1 [HPRD, SPIKE; PMID 11005381, 16713569]; HTT [HPRD, SPIKE; PMID 10410676, 16713569]; IKZF1 [HPRD, SPIKE; PMID 11959865, 16713569]; JUN [DIP, HINT, HPRD, SPIKE; PMID 7685215, 7848298, 16055710, 16713569]; JUND [HPRD, SPIKE; PMID 7848298, 16713569]; KDM5A [HPRD, SPIKE; PMID 7935440, 16713569]; MCM2 [HPRD, SPIKE; PMID 12392551, 16713569]; MDM2 [HINT, HPRD, SPIKE; PMID 9271120, 9388200, 16713569]; MYC [HPRD, SPIKE; PMID 15723054, 16713569]
Binding partners, no direction known: NACA [HPRD, SPIKE; PMID 8835540, 16713569]; NACA [HPRD, SPIKE; PMID 8835540, 16713569]; NCOA1 [HPRD, SPIKE; PMID 8754792, 16713569]; NCOA3 [HPRD, SPIKE; PMID 9267036, 16713569]; NFYB [HPRD, SPIKE; PMID 9153318, 16713569]; PAX5 [HPRD, MPPI; PMID 10197586]; PAX6 [HPRD, SPIKE; PMID 10359315, 16713569]; POU2F1 [DIP, HPRD, SPIKE; PMID 8202368, 16713569]; POU2F2 [DIP, HPRD, SPIKE; PMID 8202368, 16713569]; POU3F2 [HPRD, Lit-BM-17, SPIKE; PMID 11029584]; PSMC2 [HPRD, SPIKE; PMID 11118327, 16713569]; REL [HPRD, SPIKE; PMID 8413269, 16713569]; RELA [BioGRID, HINT, HPRD, SPIKE; PMID 10839990, 7706261, 9584164, 16713569]; RUVBL1 [CancerCellMap, Cui2007, HINT, HPRD, InnateDB, Wang; PMID 9843967, 11080158]; RXRA [HPRD, Lit-BM-17, SPIKE; PMID 7667283, 16713569]; SET [IntAct, SPIKE; PMID 17318177]; SNAPC1 [DIP, HPRD; PMID 8524284]; SNAPC2 [BioGRID, DIP, HINT, HPRD, SPIKE; PMID 8633057, 8524284, 16713569]; SNAPC4 [HPRD, SPIKE; PMID 12621023, 16713569]; SP1 [HINT, HPRD, Lit-BM-17; PMID 12753906, 25363021]; SPI1 [BioGRID, DIP, HINT, HPRD, Wang; PMID 8434021, 14647463]; SPIB [HPRD, SPIKE; PMID 10196196, 16713569]; TAF10 [HINT, HPRD, Wang; PMID 10373431, 19240132, 23292512, 35271311, 9603525, 9674425, 7923369]; TAF11 [BioGRID, DIP, HINT, HPRD, Wang; PMID 10591645, 8670810, 7729427, 19240132, 29111974, 30442764, 33795473, 9603525]; TAF12 [DIP, HINT, HPRD, IntAct, SPIKE, Wang; PMID 7729427, 17158164, 17268553, 19240132, 33961781, 35271311, 8663456, 9603525]; TAF13 [DIP, HINT, HPRD, Wang; PMID 7729427, 19240132, 29111974, 33795473]; TAF1A [HINT, HPRD, IntAct, Lit-BM-17, SPIKE; PMID 15315821, 17318177, 26496610, 33961781, 35271311, 7801123, 16713569]; TAF1B [HINT, HPRD, IntAct, SPIKE; PMID 17318177, 26496610, 35271311, 7801123, 16713569]; TAF1C [DIP, HINT, HPRD, IntAct, SPIKE; PMID 7801130, 17268553, 17318177, 7801123, 16713569]; TAF3 [BioGRID, HINT; PMID 21884934, 19240132, 35271311]
Binding partners, no direction known: TAF4 [HINT, Wang; PMID 10373431, 19240132, 30442764, 33795473, 33958484, 35271311, 36201575, 38127763, 9603525, 9674425]; TAF5 [HINT, HPRD, Wang; PMID 10373431, 17884155, 19240132, 35271311, 9603525, 9674425, 9045704]; TAF6 [HINT, Wang; PMID 19240132, 35271311, 9603525, 9674425]; TAF7L [HPRD, SPIKE; PMID 12665565, 16713569]; TAF9 [HINT, Wang; PMID 19240132, 35271311, 9674425]; TBP [BioGRID, HINT, HPRD; PMID 8650542, 10619841, 28743884, 10567404, 7775442, 7801123]; TEAD1 [HPRD, SPIKE; PMID 8423815]; TP53 [BioGRID, HINT, HPRD, Lit-BM-17, SPIKE; PMID 1465435, 8395834, 8405994, 12379483, 7799929, 8083962, 9349482, 10359315, 11313951, 16713569]; TRIP4 [HPRD, SPIKE; PMID 10454579, 16713569]; UBTF [HPRD, SPIKE; PMID 8552083, 16713569]; WDR62 [HPRD, SPIKE; PMID 16169070, 17145710]

Intercellular roles and location: intracellular